Relations of Homo sapiens 2-methylcrotonoyl-CoA(4-) in Recon X, through Pathway Commons
Pathway Commons derived these pairs by rule from the database's reactions. Any PMIDs belong to those reactions, and may not test the pair.

2-methylcrotonoyl-CoA(4-) is produced from (2S,3S)-3-hydroxy-2-methylbutanoyl-CoA(4-) [PMID 9073515]; 2-methylbutanoyl-CoA(4-) [PMID 6401712, 11013134]; FAD [PMID 11013134]; coenzyme A(4-) [PMID 8930414, 14518824]; coenzyme Q10 [PMID 6401712].
2-methylcrotonoyl-CoA(4-) is used to produce (2S,3S)-3-hydroxy-2-methylbutanoyl-CoA(4-) [PMID 9073515]; 2-methylbutanoyl-CoA(4-) [PMID 6401712]; coenzyme A(4-) [PMID 8930414, 14518824]; coenzyme Q10 [PMID 6401712].
2-methylcrotonoyl-CoA(4-) reacts with (R)-carnitine [PMID 8930414, 14518824]; hydrogencarbonate [PMID 7059658]; ubiquinol-10 [PMID 6401712].